Reaction: H2O + 1-18:2-Lysophosphatidylglycerol <-> Linoleate + Glycerophosphoglycerol (SABIO-RK)

Mus musculus: acylglycerol lipase (EC 3.1.1.23), Abhd6 (Q8R2Y0). Source: The serine hydrolase ABHD6 Is a critical regulator of the metabolic syndrome (PMID 24095738).
  - 1-18:2-Lysophosphatidylglycerol + H2O => Glycerophosphoglycerol + Linoleate